Relations of Homo sapiens ZNF174 in Comparative Toxicogenomics Database, through Pathway Commons
Pathway Commons computed the links between genes from records about chemicals. Many just mean that two genes share a chemical or a treatment in the cited papers.

ZNF174 has its expression controlled by NOG [PMID 27188386].
ZNF174 is affected by CGP 52608 [PMID 28238834]; FR900359 [PMID 37730182]; Mercury [PMID 19937285]; N(alpha)-methyl-L-tryptophan [PMID 31054353]; Zinc deficiency [PMID 18356318]; caffeine [PMID 35688186]; copper(II) sulfate [PMID 19549813]; cyclosporin A [PMID 25562108]; dorsomorphin [PMID 27188386]; doxorubicin [PMID 29803840]; hydrogen peroxide [PMID 18951874]; leflunomide [PMID 28988120]; p-chloromercuribenzoic acid [PMID 26272509, 27188386]; silicon dioxide [PMID 25351596]; valproic acid [PMID 23179753, 25979313, 29154799].
ZNF174 is in a complex with RORA.